Relations of Homo sapiens AUNIP in Comparative Toxicogenomics Database, through Pathway Commons
Pathway Commons computed the links between genes from records about chemicals. Many just mean that two genes share a chemical or a treatment in the cited papers.

AUNIP has its expression controlled by PIK3CA [PMID 20453058].
AUNIP is affected by 17beta-estradiol [PMID 31614463]; 2,3,7,8-tetrachlorodibenzodioxine [PMID 21632981, 32109520, 33387578]; Lasiocarpine [PMID 32234424]; aflatoxin B1 [PMID 22100608]; all-trans-retinoic acid [PMID 33167477]; atrazine [PMID 22378314]; benzo[a]pyrene [PMID 32234424]; benzo[e]pyrene [PMID 30157460]; bisphenol A [PMID 26063408, 29275510, 31601247]; calcitriol [PMID 21592394]; cisplatin [PMID 27594783]; cyclosporin A [PMID 25562108]; dioxygen [PMID 26516004]; formaldehyde [PMID 20655997]; methapyrilene [PMID 30157460]; paracetamol [PMID 22230336, 26690555, 33387578]; perfluorooctanoic acid [PMID 36326898]; sodium arsenite [PMID 29301061]; sunitinib [PMID 31533062]; temozolomide [PMID 31758290]; testosterone [PMID 21592394]; valproic acid [PMID 25979313, 28001369].